Cfap70 mouse PMID:37352829
Organism: Mus musculus
Type: Gene Ontology causal activity model

Activities:
1. activity of Cfap70 [PMID 37352829]
   occurs in: sperm [PMID 37352829]
   is causally upstream of or within homeostasis of number of cells [PMID 37352829]

2. activity of Cfap70 [PMID 37352829]
   occurs in: sperm [PMID 37352829]
   is causally upstream of or within cell morphogenesis [PMID 37352829]

3. activity of Cfap70 [PMID 37352829]
   occurs in: cytoplasm [PMID 37352829]
   is causally upstream of or within protein-containing complex assembly [PMID 37352829]

4. activity of Cfap70 [PMID 37352829]
   occurs in: manchette [PMID 37352829]
   is causally upstream of or within intracellular protein localization [PMID 37352829]

5. activity of Cfap70 [PMID 37352829]
   is causally upstream of or within sperm motility [PMID 37352829]

6. activity of Cfap70 [PMID 37352829]
   is causally upstream of or within sperm flagellum assembly [PMID 37352829]

7. activity of Cfap70 [PMID 37352829]
   is causally upstream of or within gene expression [PMID 37352829]

Gene products: Cfap70